Peroxides
Drosophila melanogaster, Comparative Toxicogenomics Database, MeSH D010545

Effects on cell and tissue processes:
- [Curcumin results in increased negative regulation of reactive oxygen species biosynthetic process] which results in decreased abundance of Peroxides, in Torso (PMID 24231732)
- [geraniol results in increased negative regulation of reactive oxygen species biosynthetic process] which results in decreased abundance of Peroxides, in Torso (PMID 24231732)
- [Acrylamide results in increased positive regulation of reactive oxygen species biosynthetic process] which results in increased abundance of Peroxides, in Head (PMID 24231732)
- [Acrylamide results in increased positive regulation of reactive oxygen species biosynthetic process] which results in increased abundance of Peroxides, in Torso (PMID 24231732)
- Curcumin inhibits the reaction [[Acrylamide results in increased positive regulation of reactive oxygen species biosynthetic process] which results in increased abundance of Peroxides], in Head (PMID 24231732)
- Curcumin inhibits the reaction [[Acrylamide results in increased positive regulation of reactive oxygen species biosynthetic process] which results in increased abundance of Peroxides], in Torso (PMID 24231732)
- geraniol inhibits the reaction [[Acrylamide results in increased positive regulation of reactive oxygen species biosynthetic process] which results in increased abundance of Peroxides], in Head (PMID 24231732)
- geraniol inhibits the reaction [[Acrylamide results in increased positive regulation of reactive oxygen species biosynthetic process] which results in increased abundance of Peroxides], in Torso (PMID 24231732)
